One subsystem of iIS312_Trypomastigote, a genome-scale metabolic model of Trypanosoma cruzi Dm28c: 1 reaction and 3 genes.

reaction | equation | compartment | EC | gene rule | PMID
Calcium transport via ABC system | ATP C10H12N5O13P3 [cytosol] + Calcium [extracellular space] + H2O [cytosol] => ADP C10H12N5O10P2 [cytosol] + Calcium [cytosol] + H+ [cytosol] + Phosphate [cytosol] | several | 3.6.3.8 | TCDM_01713 or TCDM_04904 or TCDM_06126 | -

Genes: TCDM_01713, TCDM_04904, TCDM_06126

Subsystem: *Oxidative phosphorylation